Organism: Escherichia coli K-12 MG1655
Source: RegulonDB 14.5
Location: 2866559-2868753, reverse strand
Promoter sequences: the transcription start is the capital letter

Genes in order:
1. nlpD (b2742): murein hydrolase activator NlpD
2. rpoS (b2741): RNA polymerase sigma factor RpoS

Transcription units:
- rpoS, from promoter rpoSp1, start -16 from rpoS, sequence tgccgcagcgataaatcggcggaaccaggcttttgcttgaatgttccgtcaagggatcacGggtaggagccaccttatgag; activated by DksA-ppGpp. Weak evidence, PMID 23274360, 1849609.
- rpoS, from promoter rpoSp2, start -56 from rpoS, sequence attcgttacaaggggaaatccgtaaacccgctgcgttatttgccgcagcgataaatcggcGgaaccaggcttttgcttgaa. Weak evidence, PMID 23274360, 1849609.
- rpoS, from promoter rpoSp3, start -103 from rpoS, sequence cgaccatgggtagcaccggaaccagttcaacacgcttgcattttgaaattcgttacaaggGgaaatccgtaaacccgctgc. Weak evidence, PMID 23274360, 1849609.
- rpoS, from promoter rpoSp4, start -173 from rpoS, sequence agtgcctacgcccataacgacacaatgctggtccgggaacaacaagaagttaaggcggggCaaaaaatagcgaccatgggt. Weak evidence, PMID 23274360, 1849609.
- nlpD, rpoS, from promoter nlpDp1 (sigma70), start -76 from nlpD, sequence gtgaggaaatacctggatttttcctggttattttgccgcaggtcagcgtatcgtgaacatCttttccagtgttcagtaggg. Strong evidence, PMID 7642494, 7997184, 8208244.
- nlpD, rpoS, from promoter nlpDp2 (sigma70), start -29 from nlpD, sequence gtatcgtgaacatcttttccagtgttcagtagggtgccttgcacggtaattatgtcactgGttattaaccaatttttcctg. Strong evidence, PMID 7997184, 8208244.
- rpoS, from promoter rpoSp (sigma70), start -567 from rpoS, sequence gcctgcacaaaattccaccgttgctgttgcgtcgcaaccgacaattacgtattctgagtcTtcgggtgaacagagtgctaa; activated by GadX, ArcZ, DsrA, RprA; repressed by MqsA, ppGpp, CRP-cyclic-AMP, ArcA-phosphorylated, [2Fe-2S] cluster, OxyS, CyaR. Strong evidence, PMID 7997184, 8208244, 12589799, 26260461, 21272324, 16467145, 23274360, 8458856, 29196655.

Operon: nlpD-rpoS
